20-hydroxyeicosa-5(Z),14(Z)-dienoic acid
Rattus norvegicus, Comparative Toxicogenomics Database, MeSH C494665

Effects on cell and tissue processes:
- 20-hydroxyeicosa-5(Z),14(Z)-dienoic acid results in increased positive regulation of vasoconstriction, in Kidney Glomerulus, Arterioles (PMID 25007877)
